Pathway figure: Research progress on evodiamine, a bioactive alkaloid of Evodiae fructus: Focus on its anti-cancer activity and bioavailability (Review)
Paper: Research progress on evodiamine, a bioactive alkaloid of Evodiae fructus: Focus on its anti-cancer activity and bioavailability (Review). Chaodan Luo, et al. Exp Ther Med. 2021 Nov;22(5):1327. PMC8495584, F4
Candidate Homo sapiens genes, from OCR of the figure and alias matching: CDKN1A, TCEAL1, NSG1, H3P16, CCND1, CCND2, CCND3, CDC25C, CCNA1, CCNA2, MYT1, PKMYT1, WARS1, CDK1, POLD1, CCNB1, CCNB2, CCNB3

Caption: Potential underlying mechanism of EVO on the inhibition of proliferation and cell cycle progression. EVO suppresses cell proliferation by blocking cell cycle progression at G2/M phase by concurrently inhibiting Myt-1 and activating Cdc25C phosphatase, which significantly increases the activation of the Cdc2/cyclin B complex. In addition, EVO downregulates cyclin A expression, which induces S-phase arrest in cancer cells. EVO can also inhibit cancer cell proliferation by activating the PPARγ signaling pathway by downregulating cyclin D1 whilst upregulating the expression of the cyclin-dependent kinase inhibitor p21. Arrows represent stimulatory effects and T-lines represent inhibitory effects. EVO, evodiamine; Cdc, cell division cycle; PPARγ, peroxisome proliferators-activated receptor γ; myt-1, membrane-associated tyrosine- and threonine-specific cdc2-inhibitory kinase.
